Fenquizone
KEGG drug group DG00270

Class:
  Cardiovascular agent
  DG03231  Antihypertensive
  DG02992  Thiazide related diuretic
  DG01690  Sulfonamide diuretic
  DG02992  Thiazide related diuretic

Members:
  D04161  Fenquizone (USAN/INN)
  D07955  Fenquizone potassium salt

Comment:
  ATC code: C03BA13
